2-oxindole
Mus musculus, Comparative Toxicogenomics Database, MeSH C022960

2-oxindole results in increased expression of protein:
- Hmox1 (PMID 22245129)
